3-O-{beta-D-galactosyl-(1->3)-[6-O-sulfo-N-acetyl-beta-D-glucosaminyl-(1->6)]-N-acetyl-alpha-D-galactosaminyl}-L-seryl-[protein] (cpd43167) in ModelSEED biochemistry

Formed in:
- 3-phosphoadenylylsulfate + 3-O-{beta-D-galactosyl-(1->3)-[N-acetyl-beta-D-glucosaminyl-(1->6)]-N-acetyl-alpha-D-galactosaminyl}-L-seryl-[protein] <=> Adenosine 3-5-bisphosphate + H+ + 3-O-{beta-D-galactosyl-(1->3)-[6-O-sulfo-N-acetyl-beta-D-glucosaminyl-(1->6)]-N-acetyl-alpha-D-galactosaminyl}-L-seryl-[protein] (rxn56416)
Consumed in:
- UDP-D-galactopyranose + 3-O-{beta-D-galactosyl-(1->3)-[6-O-sulfo-N-acetyl-beta-D-glucosaminyl-(1->6)]-N-acetyl-alpha-D-galactosaminyl}-L-seryl-[protein] <=> UDP + H+ + 3-O-{beta-D-galactosyl-(1->3)-[beta-D-galactosyl-(1->4)-6-O-sulfo-N-acetyl-beta-D-glucosaminyl-(1->6)]-N-acetyl-alpha-D-galactosaminyl}-L-seryl-[protein] (rxn56432)